# L-dopa carboxy-lyase (oxidative-deaminating)
KEGG reaction R11916

Equation
3,4-Dihydroxy-L-phenylalanine + Oxygen + H2O <=> 3,4-Dihydroxyphenylacetaldehyde + CO2 + Ammonia + Hydrogen peroxide

Compounds
  H2O (C00001, H2O)
  Oxygen (C00007, O2)
  CO2 (C00011, CO2)
  Ammonia (C00014, NH3)
  Hydrogen peroxide (C00027, H2O2)
  3,4-Dihydroxy-L-phenylalanine (C00355, C9H11NO4)
  3,4-Dihydroxyphenylacetaldehyde (C04043, C8H8O3)

Substrate-product pairs
  3,4-Dihydroxy-L-phenylalanine / 3,4-Dihydroxyphenylacetaldehyde (RC03515)

Pathways
  Tyrosine metabolism (map00350)
  Metabolic pathways (map01100)

Enzymes
  3,4-dihydroxyphenylacetaldehyde synthase (EC 4.1.1.107)

Orthologs
  3,4-dihydroxyphenylacetaldehyde synthase (K01618)

Cross-references
  RHEA: 55527
